9alpha-copalyl-diphosphate diphosphate-lyase [(12E)-9alpha-labda-8(17),12,14-triene-forming]
KEGG reaction R09899

[Equation]
9alpha-Copalyl diphosphate <=> (12E)-9alpha-Labda-8(17),12,14-triene + Diphosphate

[Compounds]
  Diphosphate (C00013, H4P2O7)
  9alpha-Copalyl diphosphate (C11902, C20H36O7P2)
  (12E)-9alpha-Labda-8(17),12,14-triene (C20185, C20H32)

[Substrate-product pairs]
  9alpha-Copalyl diphosphate / (12E)-9alpha-Labda-8(17),12,14-triene (RC02338)

[Pathways]
  Diterpenoid biosynthesis (map00904)
  Biosynthesis of secondary metabolites (map01110)

[Enzymes]
  labdatriene synthase (EC 4.2.3.99)

[Orthologs]
  ent-sandaracopimaradiene/labdatriene synthase (KSL10, K14037)
